Relations of Homo sapiens SNORD115-16 in Comparative Toxicogenomics Database, through Pathway Commons

SNORD115-16 is affected by benzo[a]pyrene [PMID 27901495]; valproic acid [PMID 29154799].